Organism: Homo sapiens
Source: TRRUST v2
Content: regulatory links found by sentence-based text mining and checked by hand

Targets, direction not stated (1):
- MMP1 (matrix metallopeptidase 1): PMID 12370286

Transcription factor: ZNF410 (zinc finger protein 410)
